Possible Homo sapiens genes, matched automatically to the figure's text: IFNAR1, IFNAR2, TYK2, JAK1, STAT1, MAVS, IRF9, STAT2, TBK1, IRF3, BTRC

Caption: In intestinal epithelial cells, rotaviruses are recognized by the pattern recognition receptors (PRRs) probable ATP-dependent RNA helicase DDX58 (RIG-I) and interferon (IFN)-induced helicase C domain-containing protein 1 (MDA5). These PRRs then signal through mitochondrial antiviral-signalling protein (MAVS) to stimulate the IFN regulatory factor 3 (IRF3) pathway and nuclear factor-κB (NF-κB) pathway to induce IFN type I, II or III responses. In an autocrine manner, this initially stimulates IFN signalling through the IFN receptor and then stimulates signal transducer and activator of transcription (STAT)1, STAT2 and IRF9 to induce transcription of IFN-stimulated genes (ISGs) that amplify IFN production. In human cells in vitro, evasion of the innate IFN response is mediated principally by rotavirus non-structural protein 1 (NSP1) through inhibition of NF-κB activation via degradation of F-box/WD repeat-containing protein 1A (BTRC; also known as β-TrCP),. A second mechanism is mediated by NSP1 and inhibits STAT1 activation, therefore blocking type I and type III IFN responses. Indeed, results from experiments using human rotavirus strains in human intestinal enteroid cultures support the findings that homologous rotavirus infection is very efficient at evading the type I and III IFN responses in mice. Other viral proteins (VPs) might be involved in the suppression of the IFN response through inactivation of MAVS. IFNAR1, IFN-α/β receptor 1; IκB, inhibitor of nuclear factor-κB; IKK-ε, inhibitor of NF-κB kinase subunit ε; JAK1, Janus kinase 1; ISRE, IFN-stimulated response element; TBK1, TANK-binding kinase 1; TYK2, non-receptor tyrosine kinase TYK2.
Paper: Rotavirus infection. Sue E. Crawford, et al. Nat Rev Dis Primers. ;3:17083-17083. PMC5858916, F7
Pathway figure: Rotavirus infection
